A pathway curated in 1 organisms.

Members:
- Coronafacic acid dehydratase (EC 4.2.1.-), 1 protein

Pathway: coronatine biosynthesis (phytotoxin biosynthesis).
